Nuclear Receptor transcription pathway

Organism: Homo sapiens
Source: Reactome R-HSA-383280; GO: transcription initiation at RNA polymerase II promoter (GO:0006367)

Parent pathway: Generic Transcription Pathway

A classic example of bifunctional transcription factors is the family of Nuclear Receptor (NR) proteins. These are DNA-binding transcription factors that bind certain hormones, vitamins, and other small, diffusible signaling molecules. The non-liganded NRs recruit specific corepressor complexes of the NCOR/SMRT type, to mediate transcriptional repression of the target genes to which they are bound. During signaling, ligand binding to a specific domain the NR proteins induces a conformational change that results in the exchange of the associated CoR complex, and its replacement by a specific coactivator complex of the TRAP / DRIP / Mediator type. These coactivator complexes typically nucleate around a MED1 coactivator protein that is directly bound to the NR transcription factor.
A general feature of the 49 human NR proteins is that in the unliganded state, they each bind directly to an NCOR corepressor protein, either NCOR1 or NCOR2 (NCOR2 was previously named "SMRT"). This NCOR protein nucleates the assembly of additional, specific corepressor proteins, depending on the cell and DNA context. The NR-NCOR interaction is mediated by a specific protein interaction domain (PID) present in the NRs that binds to specific cognate PID(s) present in the NCOR proteins. Thus, the human NRs each take part in an NR-NCOR binding reaction in the absence of binding by their ligand.
A second general feature of the NR proteins is that they each contain an additional, but different PID that mediates specific binding interactions with MED1 proteins. In the ligand-bound state, NRs each take part in an NR-MED1 binding reaction to form an NR-MED1 complex. The bound MED1 then functions to nucleate the assembly of additional specific coactivator proteins, depending on the cell and DNA context, such as what specific target gene promoter they are bound to, and in what cell type.
The formation of specific MED1-containing coactivator complexes on specific NR proteins has been well-characterized for a number of the human NR proteins (see Table 1 in (Bourbon, 2004)). For example, binding of thyroid hormone (TH) to the human TH Receptor (THRA or THRB) was found to result in the recruitment of a specific complex of Thyroid Receptor Associated Proteins - the TRAP coactivator complex - of which the TRAP220 subunit was later identified to be the Mediator 1 (MED1) homologue.
Similarly, binding of Vitamin D to the human Vitamin D3 Receptor was found to result in the recruitment of a specific complex of D Receptor Interacting Proteins - the DRIP coactivator complex, of which the DRIP205 subunit was later identified to be human MED1.

Steps (the source gives no order):

Step 1. Formation of NR-NCOR Corepressor Complex
Formation of complex between a single NR protein and an NCOR corepressor protein
NCOR1, NCOR2 + NR => NR-NCOR CoRepressor Complex
Compartment: nucleoplasm
Where:
  NCOR1, NCOR2 = any of NCOR1, NCOR2
  NR = any of NR0B2, NR1D1, NR1D2, NR1H2, VDR, NR2C2AP, NR2C2, NR2F1, NR2F6, PGR, NR4A2, NRBP1, NR4A1, AR, ESR1, ESR2, ESRRG, HNF4A, HNF4G, RORA, RORB, RORC, PPARA, PPARD, PPARG, RXRA, RXRB, RXRG, RARA, RARB, RARG, ESRRA, ESRRB, THRA, THRB, NR5A1, NR0B1-1, NR1H3-1, NR1H4-1, NR1I3-1, NR2E3-1, NR3C2-1, NR4A3-1, NR5A2-1, NR6A1-1, NRBF2-1, NR1I2-1, NR2C1, NR2E1, NR3C1-1, NR0B1-2, NR1H3-2, NR1H4-2, NR1H4-3, NR1H4-4, NR1I2-2, NR1I2-3, NR1I2-4, NR1I2-5, NR1I2-6, NR1I2-7, NR1I3-2, NR2E3-2, NR3C1-2, NR3C1-3, NR3C1-4, NR3C1-5, NR3C1-6, NR3C1-7, NR3C1-8, NR3C1-9, NR3C2-2, NR3C2-3, NR3C2-4, PGR-2, NR4A3-2, NR5A2-2, NR5A2-3, NR6A1-2, NR6A1-3, NR6A1-4, NR6A1-5, NRBF2-2
  NR-NCOR CoRepressor Complex = complex of NCOR1, NCOR2, NR
References, PMID: 16751179, 15896744, 10235266, 11865025, 15175151

Step 2. Formation of NR-MED1 Coactivator Complex
THE NUCLEAR RECEPTOR-MED1 REACTION: The Nuclear Receptor (NR) proteins are a highly conserved family of DNA-binding transcription factors that bind certain hormones, vitamins, and other small, diffusible signaling molecules. The non-liganded NRs recruit specific corepressor complexes of the NCOR/SMRT type, to mediate transcriptional repression of the target genes to which they are bound. During signaling, ligand binding to a specific domain in the NR proteins induces a conformational change that results in the exchange of the associated corepressor complex, and its replacement by a specific coactivator complex of either the TRAP/DRIP/Mediator type, or the p160/SRC type. The Mediator coactivator complexes typically nucleate around the MED1 coactivator protein, which is directly bound to the NR transcription factor (reviewed in Freedman, 1999; Malik, 2005).
A general feature of the NR proteins is that they each contain a specific protein interaction domain (PID), or domains, that mediates the specific binding interactions with the MED1 proteins. In the ligand-bound state, NRs each take part in an NR-MED1 binding reaction to form an NR-MED1 complex. The bound MED1 then functions to nucleate the assembly of additional specific coactivator proteins, depending on the cell and DNA context, such as what specific target gene promoter or enhancer they are bound to, and in what cell type.
The formation of specific MED1-containing coactivator complexes on specific NR proteins has been well-characterized for a number of the human NR proteins. For example, binding of Vitamin D to the human Vitamin D3 Receptor was found to result in the recruitment of a specific complex of D Receptor Interacting Proteins - the DRIP coactivator complex (Rachez, 1998). Within the DRIP complex, the DRIP205 subunit was later renamed human "MED1", based on sequence similarities with yeast MED1 (reviewed in Bourbon, 2004).
Similarly, binding of thyroid hormone (TH) to the human TH Receptor (THRA or THRB) was found to result in the recruitment of a specific complex of Thyroid Receptor Associated Proteins - the TRAP coactivator complex (Yuan, 1998). The TRAP220 subunit was later identified to be the Mediator 1 (MED1) homologue (summarized in Bourbon, et al., 2004; Table 1).
The 48 human NR proteins each contain the PID(s) known to mediate interaction with the human MED1 protein. Direct NR-MED1 protein-protein interactions have been shown for a number of the NR proteins. The MED1-interacting PIDs are conserved in all of the human NRs. Therefore, each of the human NRs is known or expected to interact with MED1 in the appropriate cell context, depending on the cell type, the cell state, and the target gene regulatory region involved.
MED1 + NR => NR-MED1 Coactivator Complex
Compartment: nucleoplasm
Where:
  NR-MED1 Coactivator Complex = complex of MED1, NR
References, PMID: 16751179, 15896744, 10235266, 11865025, 9653119, 10542397, 15175151

Participating genes (53): AR, ESR1, ESR2, ESRRA, ESRRB, ESRRG, HNF4A, HNF4G, MED1, NCOR1, NCOR2, NR0B1, NR0B2, NR1D1, NR1D2, NR1H2, NR1H3, NR1H4, NR1I2, NR1I3, NR2C1, NR2C2, NR2C2AP, NR2E1, NR2E3, NR2F1, NR2F6, NR3C1, NR3C2, NR4A1, NR4A2, NR4A3, NR5A1, NR5A2, NR6A1, NRBF2, NRBP1, PGR, PPARA, PPARD, PPARG, RARA, RARB, RARG, RORA, RORB, RORC, RXRA, RXRB, RXRG, THRA, THRB, VDR